Organism: Elusimicrobium minutum (strain Pei191)

Sub-pathway: pyridoxine 5'-phosphate from D-erythrose 4-phosphate
Step 5 of 5: Pyridoxine 5'-phosphate synthase, gene pdxJ (Emin_1320), UniProt B2KEC4, EC 2.6.99.2
  3-amino-2-oxopropyl phosphate + 1-deoxy-D-xylulose 5-phosphate = pyridoxine 5'-phosphate + phosphate + 2 H2O + H(+) [RHEA:15265]
  Location: Cytoplasm
  Evidence for the pathway: by sequence model

Pathway: pyridoxine 5'-phosphate biosynthesis (cofactor biosynthesis) in Elusimicrobium minutum (strain Pei191).
